Pathway: cellulose degradation
Organism: Thermoclostridium stercorarium (Clostridium stercorarium)

Class: Glycan metabolism

Member: Cellobiose phosphorylase, gene cepA, UniProt Q59316, EC 2.4.1.20
  D-cellobiose + phosphate = alpha-D-glucose 1-phosphate + D-glucose [RHEA:19493] PMID:9249035
  Function: Catalyzes the phosphorolysis of cellobiose into glucose 1-phosphate and glucose (PubMed:9249035). It cleaves exclusively cellobiose and shows no activity with cellodextrins (PubMed:9249035).
  Evidence for the pathway: curator inference (PMID:9249035)
Member: Cellodextrin phosphorylase, gene cepB, UniProt P77846, EC 2.4.1.49
  [(1->4)-beta-D-glucosyl](n) + phosphate = [(1->4)-beta-D-glucosyl](n-1) + alpha-D-glucose 1-phosphate [RHEA:23024] PMID:21344678, PMID:22000964, PMID:9249035
  Evidence for the pathway: curator inference (PMID:9249035)
